Curated chemical-gene interactions, Comparative Toxicogenomics Database
Organism: Drosophila melanogaster

Effects on cell and tissue processes:
- the compound inhibits the reaction [imidacloprid affects calcium ion homeostasis], in Cholinergic Neurons (PMID 16453147)

Compound: Mecamylamine (MeSH D008464)
